# DNA gyrase subunit A DNA topoisomerase (gyrA, PA3168)

Organism: Pseudomonas aeruginosa PAO1
Location: Cytoplasmic
General function: DNA metabolic process, DNA topological change
Specific function: glucose-6-phosphate isomerase activity, ATP binding, DNA topoisomerase activity, DNA binding, DNA topoisomerase type II (ATP-hydrolyzing) activity

## Gene Ontology
Component: chromosome
Function: glucose-6-phosphate isomerase activity; ATP binding; DNA topoisomerase activity; DNA binding; DNA topoisomerase type II (ATP-hydrolyzing) activity
Process: DNA metabolic process; DNA topological change